Category: Multiple Domain Transmembrane Proteins
Organism: Homo sapiens
Source: Wang, function

Members (17):
- ADRB2, CCR3, CCR5, CD40, CD40LG, CXCR4, EDNRA, FASLG, FSHR, GRM1, LMOD1, LPAR3, PGRMC1, S1PR1, SMO, TAS2R38, VIPR2